MNXR205276: reaction in the MetaNetX namespace

Reaction: 5-trans Prostaglandin D2 (MNXM1119322) = Prostaglandin J2 (MNXM1560301) + H(+) (MNXM1) + H2O (WATER)
Mass and charge balanced.

The same reaction in each source database:
- VMH HMR_1332: Water + Prostaglandin J2 => prostaglandin D2(1-)
- VMH RE2079R: prostaglandin D2(1-) => Water + Prostaglandin J2
